Lipid Peroxides
organism not stated, Comparative Toxicogenomics Database, MeSH D008054

Interactions in context:
- GPX4 protein results in increased reduction of Lipid Peroxides (PMID 15014207)
- GPX4 results in decreased susceptibility to Lipid Peroxides (PMID 15014207)

Effects on cell and tissue processes:
- [Zearalenone results in increased lipid oxidation] which results in increased abundance of Lipid Peroxides, in Genitalia (PMID 29864477)
